Curated chemical-gene interactions, Comparative Toxicogenomics Database
Organism: Homo sapiens

The compound analog results in increased activity of protein:
- CASP3 (PMID 15826604)
- NR1H4 (PMID 21256005)

The compound analog results in increased expression of protein:
- CCNB1 (PMID 15826604)

The compound analog results in increased phosphorylation of protein:
- CDK1 (PMID 15826604)

The compound analog results in increased cleavage of protein:
- PARP1 (PMID 15826604)

The compound analog results in decreased activity of protein:
- RARA (PMID 35483669)

Interactions in context:
- the compound analog binds to and results in decreased activity of ADORA3 protein (PMID 16033279)
- the compound analog inhibits the reaction [Tretinoin results in increased expression of CYP26B1 mRNA] (PMID 35483669)
- the compound analog promotes the reaction [NCOA1 protein binds to NR1H4 protein] (PMID 21256005)
- the compound analog inhibits the reaction [Tretinoin results in increased expression of RARB mRNA] (PMID 35483669)

Effects on cell and tissue processes:
- the compound analog affects cellular component organization, in Bone and Bones, Cell Line, Tumor (PMID 35483669)
- the compound analog inhibits the reaction [4-(2-(5,6,7,8-tetrahydro-5,5,8,8-tetramethyl-2-naphthalenyl)-1-propenyl)benzoic acid affects cellular component organization], in Bone and Bones, Cell Line, Tumor (PMID 35483669)
- the compound analog inhibits the reaction [Am 580 affects cellular component organization], in Bone and Bones, Cell Line, Tumor (PMID 35483669)
- the compound analog inhibits the reaction [Tretinoin affects cellular component organization], in Bone and Bones, Cell Line, Tumor (PMID 35483669)
- the compound analog results in increased positive regulation of cell population proliferation, in Bone and Bones, Cell Line, Tumor (PMID 35483669)

Compound: Quinolines (MeSH D011804)
